Increased, locomotion leads to Depletion, energy reserves
Key event relationship 1177, AOP-Wiki
Upstream event: Increased, locomotion
Downstream event: Depletion, energy reserves

Part of:
- 5-hydroxytryptamine transporter (5-HTT; SERT) inhibition leading to population decline (AOP 97)